RHEA:88307: (4S)-4-phosphohexanoyl-CoA = (2E)-hexenoyl-CoA + phosphate

Left side:
- (4S)-4-phosphohexanoyl-CoA [(4S)-phosphohexanoyl-CoA(4−)]: CHEBI:747816; formula C27H41N7O21P4S, charge -6
Right side:
- (2E)-hexenoyl-CoA [trans-hex-2-enoyl-CoA(4−)]: CHEBI:62077; formula C27H40N7O17P3S, charge -4; SMILES CCC/C=C/C(=O)SCCNC(=O)CCNC(=O)[C@H](O)C(C)(C)COP(=O)([O-])OP(=O)([O-])OC[C@H]1O[C@@H](n2cnc3c(N)ncnc32)[C@H](O)[C@@H]1OP(=O)([O-])[O-]
- phosphate [hydrogenphosphate]: CHEBI:43474; formula HO4P, charge -2; SMILES O=P([O-])([O-])O
Status: approved, chemically balanced.

Literature: PMID:39174697
